OptFlux repository model iCA1273: Reactions with no subsystem
Organism: an organism that the file does not name
8 reactions.

1. 4 Amino 4 deoxy L arabinose modified core oligosaccharide lipid A exchange (EX_acolipa_e_)
   4 Amino 4 deoxy L arabinose modified core oligosaccharide lipid A (acolipa_e) → 4 Amino 4 deoxy L arabinose modified core oligosaccharide lipid A  (extra_organism)

2. core oligosaccharide lipid A exchange (EX_colipa_e_)
   core oligosaccharide lipid A with abundances (colipa_e) → core oligosaccharide lipid A with abundances  (extra_organism)

3. enterobacterial common antigen x4 core oligosaccharide lipid A exchange (EX_eca4colipa_e_)
   enterobacterial common antigen x4 core oligosaccharide lipid A (eca4colipa_e) → enterobacterial common antigen x4 core oligosaccharide lipid A  (extra_organism)

4. phosphoethanolamine KDO 2 lipid A exchange (EX_enlipa_e_)
   phosphoethanolamine KDO 2 lipid A (enlipa_e) → phosphoethanolamine KDO 2 lipid A  (extra_organism)

5. cold adapted KDO 2 lipid A exchange (EX_lipa_cold_e_)
   cold adapted KDO 2 lipid A (lipa_cold_e) → cold adapted KDO 2 lipid A  (extra_organism)

6. KDO 2 lipid A with abundances exchange (EX_lipa_e_)
   KDO 2 lipid A (lipa_e) → KDO 2 lipid A  (extra_organism)

7. core lipidA exhcnage (EX_lipidA_core_e_)
   2 3 2'3' Tetrakis beta hydroxymyristoyl D glucosaminyl 1 6 beta D glucosamine 1 4' bisphosphate (lipidA_core_e) [periplasm] → Lipid IVa core [extra_organism]

8. O6 antigen x4 core oligosaccharide lipid A exchange (EX_o6a4colipa_e_)
   O6 antigen x4 core oligosaccharide lipid A (o6a4colipa_e) → O6 antigen x4 core oligosaccharide lipid A  (extra_organism)